Pathway figure: Working models
Paper: Akt-mTORC1 signaling regulates Acly to integrate metabolic input to control of macrophage activation. Anthony J Covarrubias, et al. eLife. 2016;5:e11612. PMC4769166, SF7_1
Automatic matches of the figure's words to Homo sapiens gene names (unchecked): CXCL5, CXCL3, CXCL13, PPBP, EP300, AKT3, CXCL11, CXCL10, CXCL9, CXCL1, CXCL8, ACLY, AKT1, PF4, CXCL6, CXCL14, IL4, MTOR, CXCL2, RPTOR, CXCL12, STAT6, AKT2

Caption: (A) The Akt-mTORC1-Acly pathway couples metabolic input to control of particular subsets of the M2 program, including chemokines and cellular proliferation. (B) p300 links metabolic status and Akt-mTORC1 activity in the form of Ac-CoA levels to M2 gene induction. p300 has a high Km and is responsive to changes in the levels of its substrate, allowing it to couple increased Ac-CoA levels to enhanced histone acetylation at some Akt-dependent M2 genes. In contrast, HATs at Akt-independent M2 genes (not shown) have low Km and are relatively insensitive to metabolic status and changing Ac-CoA levels.DOI: http://dx.doi.org/10.7554/eLife.11612.018
